Nanoparticle-Based RNAi Therapeutics Targeting Cancer Stem Cells: Update and Prospective
Nanoparticle-Based RNAi Therapeutics Targeting Cancer Stem Cells: Update and Prospective. Yongquan Tang, et al. Pharmaceutics. 2021 Dec;13(12):2116. PMC8708448, F1

The canonical Wnt signaling pathway and potential RNAi targets. WLS, WNT ligand secretion mediator; DKK1, Dickkopf–related protein 1; LRP, Lipoprotein receptor–related protein; DVL, Disheveled Segment Polarity Protein; CBP, Cyclic AMP response element–binding protein; TNIK, TRAF2 And NCK Interacting Kinase; TCF, T cell–specific transcription factor; LEF, Lymphoid enhancer–binding factor; BCL9, B–Cell Lymphoma 9 Protein.

Candidate Homo sapiens genes, from OCR of the figure and alias matching: DKK1, LRP5, LRP6, WLS, CTNNB1, TNIK, BCL9, CD44, MYCN, CCND1, HNF1A, PPARG, MMP7
